RHEA:31259: but-3-ynal + NAD(+) + H2O = 3-butynoate + NADH + 2 H(+)

Left side:
- but-3-ynal: CHEBI:28180; formula C4H4O, charge 0; SMILES C#CCC=O
- NAD(+) [NAD(1−)]: CHEBI:57540; formula C21H26N7O14P2, charge -1; SMILES NC(=O)c1ccc[n+]([C@@H]2O[C@H](COP(=O)([O-])OP(=O)([O-])OC[C@H]3O[C@@H](n4cnc5c(N)ncnc54)[C@H](O)[C@@H]3O)[C@@H](O)[C@H]2O)c1
- H2O [water]: CHEBI:15377; formula H2O, charge 0; SMILES O
Right side:
- 3-butynoate: CHEBI:62211; formula C4H3O2, charge -1; SMILES C#CCC(=O)[O-]
- NADH [NADH(2−)]: CHEBI:57945; formula C21H27N7O14P2, charge -2; SMILES NC(=O)C1=CN([C@@H]2O[C@H](COP(=O)([O-])OP(=O)([O-])OC[C@H]3O[C@@H](n4cnc5c(N)ncnc54)[C@H](O)[C@@H]3O)[C@@H](O)[C@H]2O)C=CC1
- 2 x H(+) [hydron]: CHEBI:15378; formula H, charge 1; SMILES [H+]
Reaction SMILES (left to right): [H]C(=O)CC#C.NC(=O)C1=CC=C[N+]([C@@H]2O[C@H](COP(=O)([O-])OP(=O)([O-])OC[C@H]3O[C@@H](N4C=NC5=C4N=CN=C5N)[C@H](O)[C@@H]3O)[C@@H](O)[C@H]2O)=C1.[H]O[H]>>C#CCC(=O)[O-].NC(=O)C1=CN([C@@H]2O[C@H](COP(=O)([O-])OP(=O)([O-])OC[C@H]3O[C@@H](N4C=NC5=C4N=CN=C5N)[C@H](O)[C@@H]3O)[C@@H](O)[C@H]2O)C=CC1.[H+].[H+]
Status: approved, chemically balanced.
Gene Ontology function: GO:0004029 aldehyde dehydrogenase (NAD+) activity
Cross-references: KEGG R05119
Specific form of: an aldehyde + NAD(+) + H2O = a carboxylate + NADH + 2 H(+) (RHEA:16185)
